Organism: Homo sapiens
Source: DisGeNet, disease

Members (25):
- ACVR1, AR, BRAF, DLL3, ESR1, ESR2, FGFR1, HEY1, HEY2, HGF, HIF1A, KIAA1549, KRAS, LATS1, LATS2, MET, MMP3, MMP9, NCOA3, NDRG1, NF1, NOTCH1, NOTCH2, NTRK2, PTPN11

Category: Intracranial Astrocytoma